Pathway figure: Signaling pathways and intervention therapies in sepsis
Paper: Signaling pathways and intervention therapies in sepsis. Yun-yu Zhang, et al. Signal Transduct Target Ther. 2021;6:407. PMC8613465, F1
Text mining of the figure suggests these Homo sapiens genes: HMGB1, TLR4, GPX4, TXNIP, GSDMD, IL18, HIF1A, TBK1, CGAS, IRF3, MYD88, TAB1, EGFR, ALK, HDAC1
Text mining of the figure suggests these Mus musculus genes: Hmgb1, wh, Gpx4, Txnip, Gsdmd, Il18, Ps, Hif1a, Tbk1, Cgas, Irf3, Myd88, Tab1, Egfr, Alk, Hdac1

Caption: Cross-talks of signaling pathway in innate immune cells. At initiation of sepsis, innate immune cells are generally activated at recognition of DAMPs and PAMPs. Membrane-bound and intracellular receptors sense danger signals, which converge with multiple pathways related to activation and regulation of innate immune responses. In general, these converge toward IRF3 and NF-κB signaling pathway that are required to initiate early phase inflammatory responses. Besides, TLR4 agonist (i.e., LPS or HMGB1) provide essential priming signal for the first step of inflammasome activation—upregulation of pro-inflammatory genes. Another substantial group of pathogenic products and endogenous alarmins were required to provide signal 2 for AIM2/NLRP3 inflammasome assembly, which subsequently cleave caspase, GSDMD, and pro-IL-1β/18 to drive canonical inflammasome activation and pyroptosis. Acting as late-phase alarmin, HMGB1 interact with RAGE for delivery of cytosolic LPS, which further trigger pyroptosis via caspase-11-dependent pathway (equivalent to caspase-4 and caspase-5 in human, non-canonical pathway). Intracellularly, cytosolic DNA derived from apoptotic cells or intracellular pathogen could be sensed by AIM2 and cGAS-STING to induce inflammasome assembly and IRF3 phosphorylation, leading to type I interferon responses and inflammasome activation. During sepsis, persisted stress stimuli result in mitochondria dysfunction, ROS production, and metabolism reprogramming that further enhance redox state modification and alarmin production (HMGB1). These cellular changes activate multiple signaling pathways that converge with NLRP3 inflammasome activation. Inflammasome plays a pivotal role in sepsis pathogenesis due to its cross-talk with stress signaling, immune cell activation, and cell homeostasis. Interaction between inflammatory and coagulation cascades serve as underlined mechanism for DIC pathogenesis. As a cytosolic LPS receptor, caspase-11 participated in initiation of coagulation by enhancing tissue factor (TF) activity, performed by GSDMD pore-mediated Ca2+ efflux that trigger PS externalization, while macrophage pyroptosis facilitate release of cellular contents including procoagulant products (TF) and alarmins to sustain systemic coagulation. ROS reactive oxygen species, DAMP damage-associated molecular pattern, PAMP pathogen-associated molecular pattern, cfDNA cell-free DNA, EC endothelial cells, ER endoplasmic reticulum, ASC apoptosis-associated speck-like protein, TRX thioredoxin, TXNIP thioredoxin-interacting protein, HMGB1 high mobility group box protein 1, RAGE receptor for advanced glycation end products, GPX4 glutathione peroxidase 4, PLCG phospholipase C gamma 1, PKM2 pyruvate kinase M2, PKR RNA-activated protein kinase, HDAC1 histone deacetylase 1, GLUT1 glucose transporter 1, HIF1a hypoxia-inducible factor-1, PS phosphatidylserine, GSDMD gasdermin D
